# CASP8AP2-NR3C2 complex

Organism: Homo sapiens
Source: CORUM
Cell line: in vitro
Purification: two hybrid; luminiscence technology
Reference: PMID 14978255

CASP8AP2 (FLASH) dose-dependently activates mineralocorticoid receptor (NR3C2; MR)-mediated transcription from the MMTV-Luc reporter in hippocampal HN9.10 cells. On the other hand, CASP8AP2 was seen not to have any significant effect on MR in neuroblastoma SHY-5Y cells.

Subunits (2):
- NR3C2 (nuclear receptor subfamily 3 group C member 2): Mineralocorticoid receptor
- CASP8AP2 (caspase 8 associated protein 2): CASP8-associated protein 2

Synonyms: FLASH-MR complex
Functions: nucleus; cellular response to hormone stimulus; positive regulation of DNA-templated transcription; response to mineralocorticoid
Drugs: Using luciferase reporter gene experiments in HN9.10 cells, it was shown that the non-FDA approved drug aldosterone increases the activity of the CASP8AP2-NR3C2 complex (PMID: 14978255).
